The Pock Size-determining Protein (PSDP) Family (TC 9.B.106)
============================================================

Transporter Classification Database family. Class 9: Incompletely Characterized Transport Systems; subclass 9.B: Putative transport proteins. Superfamily: Protein Kinase (PK) Superfamily. 9 transport systems.

9.B.106.1.1  The pock size-determining protein, SpdB
  Example: SpdB of Streptomyces coelicolor (Q9F2T7) [Bacteria]
  Protein: Q9F2T7 - Putative uncharacterized protein SCO4625 - Streptomyces coelicolor - 4 TMS
  PMIDs: 12000953

9.B.106.1.2  gp25 phage protein
  Example: gp25 of Streptomyces phage phiBT1 (Q858X7) [Actinobacterial Phage]
  Protein: Q858X7 - Gp25 - Streptomyces phage phiBT1 - 4 TMS
  PMIDs: 12923110

9.B.106.1.3  Putative plasmid transfer protein, SpdB2. Residues 191-443 give e-17 with TolA (2.C.1.2.1) residues 59-315, both being A+E-rich domains. Many other proteins in TCDB also have this hydrophilic domain.
  Example: SpdB2 of Streptomyces rochei (F2Z8Q7) [Actinobacteria]
  Substrates: deoxyribonucleic acid
  Protein: F2Z8Q7 - Putative plasmid transfer protein SpdB2 - Streptomyces rochei - 4 TMS
  PMIDs: 7844039, 21670526

9.B.106.1.4  SPW repeat protein of 119 aas and 4 TMSs, Gp25
  Example: Bacteria Proteobacteria SPW repeat protein, Gp25, of Rhizobium mesoamericanum

9.B.106.1.5  Uncharacterized protein of 205 aas and 4 TMSs
  Example: UP of Saccharothrix espanaensis
  Protein: K0JYK9 - Putative membrane protein - Saccharothrix espanaensis (strain ATCC 51144 / DSM 44229 / JCM 9112 / NBRC 15066 / NRRL 15764) - 4 TMS

9.B.106.1.6  Uncharacterized protein of 133 aas and 4 TMSs.
  Example: Bacteria Actinobacteria UP of Kutzneria albida

9.B.106.1.7  Uncharacterized protein of 442 aas and 3 or 4 N-terminal TMSs.
  Example: UP of Streptomyces albulus
  Protein: X0N9X4 - Membrane protein - Streptomyces albulus PD-1 - 3 TMS

9.B.106.1.8  DUF2637 domain-containing protein of 327 aas and 4 N-terminal TMSs.
  Example: DUF2637 protein of Kineococcus sp. T90
  Protein: WP_166610308.1 - DUF2637 domain-containing protein - Kineococcus sp. T90 - 4 TMS

9.B.106.1.9  DUF2637 domain-containing protein of 273 aas and 4 N-terminal TMSs.
  Example: DUF2637 protein of Actinocorallia herbida
  Protein: WP_123670180.1 - DUF2637 domain-containing protein - Actinocorallia herbida - 4 TMS